Gluconeogenesis in Borreliella burgdorferi (strain ATCC 35210 / DSM 4680 / CIP 102532 / B31) (Borrelia burgdorferi)

Class: Carbohydrate biosynthesis

Member: Glucose-6-phosphate isomerase, gene pgi (BB_0730), UniProt O51672, EC 5.3.1.9
  alpha-D-glucose 6-phosphate = beta-D-fructose 6-phosphate [RHEA:11816]
  Location: Cytoplasm
  Evidence for the pathway: by sequence model
Member: Triosephosphate isomerase, gene tpiA (BB_0055), UniProt Q59182, EC 5.3.1.1
  D-glyceraldehyde 3-phosphate = dihydroxyacetone phosphate [RHEA:18585]
  Location: Cytoplasm
  Function: Involved in the gluconeogenesis. Catalyzes stereospecifically the conversion of dihydroxyacetone phosphate (DHAP) to D-glyceraldehyde-3-phosphate (G3P).
  Evidence for the pathway: by sequence model
